Reaction: heptan-2-ol + N,N-dimethyl-4-nitrosoaniline = 4-(hydroxylamino)-N,N-dimethylaniline + heptan-2-one
Mass and charge balanced.
Compounds:
- heptan-2-ol (MNXM115579; chebi:88815), C7H16O, charge 0, SMILES CCCCCC(C)O
- N,N-dimethyl-4-nitrosoaniline (MNXM2697; chebi:59990), C8H10N2O, charge 0, SMILES CN(C)C1=CC=C(N=O)C=C1
- 4-(hydroxylamino)-N,N-dimethylaniline (MNXM2616; chebi:59991), C8H12N2O, charge 0, SMILES CN(C)C1=CC=C(NO)C=C1
- heptan-2-one (MNXM56141; chebi:5672), C7H14O, charge 0, SMILES CCCCCC(C)=O

The same reaction in each source database:
- SABIO-RK: Heptan-2-ol + N,N-Dimethyl-4-nitrosoaniline = Heptan-2-one + 4-(Hydroxylamino)-N,N-dimethylaniline

Names: alcohol dehydrogenase (nicotinoprotein)
EC numbers: 1.1.99.36 (alcohol dehydrogenase (nicotinoprotein))
Source identifiers: SABIO-RK 14264
MetaNetX MNXR172154
